Sex determination in insect model species, with their phylogenetic relationships representing ∼300 million years of evolution
Function and evolution of sex determination mechanisms, genes and pathways in insects. Tanja Gempe, et al. Bioessays. 2011 Jan;33(1):52-60. PMC3040292, F1

Sex determination in insect model species, with their phylogenetic relationships representing ∼300 million years of evolution. The fruit fly D. melanogaster, the housefly M. domestica, the medfly Ceratis capitata and the honeybee Apis mellifera share a common pathway (indicated by a grey box) composed of the transformer (tra) gene and its downstream target doublesex (dsx). Female spliced tra transcripts (traF) give rise to Tra proteins that direct splicing of dsxF mRNAs, production of DsxF proteins and female development. When tra is spliced into the male variant, no Tra proteins are produced. This results in splicing of male dsxM mRNAs, DsxM proteins and male development. A: Sex in the honeybee (A. mellifera) is determined by the heterozygosity or homo-/hemizygosity of the csd gene. In females, different Csd proteins, derived from a heterozygous csd gene, direct the processing of female fem mRNAs (femF) . The fem gene is apparently an orthologue of the tra gene ). Fem protein regulates female splicing of dsx, but also self-sustains the female splicing of fem. In males, inactive Csd proteins that are derived from the same alleles (homo- or hemizygous csd genes) result in a default splicing of fem (femM). (B and C) Models of two alternative sex determination systems that co-exist in M. domestica populations , . B: Sex is determined by the absence/presence of an unidentified male-determiner M. In the absence of M, maternally-derived Md-tra gene products establish an auto-regulative loop in females in which Md-Tra protein mediates the production of more female Md-tra mRNA. Presence of M impairs this tra auto-regulatory loop and also mediates the splicing of male Md-tra mRNAs. C: Sex in M. domestica can also be determined by a female determiner. Presence/absence of a tra allele, Md-traD(=FD), determines sexual fate. In females, the presence of Md-traD leads to female splice products and Md-Tra protein, even in the presence of the male-determiner M . In males, the male-determiner M mediates male Md-traM mRNAs in the absence of the Md-traD allele. D: Sex in C. capitata , is determined by presence/absence of a, thus far, unidentified male-determiner M. In the absence of M, maternally-derived Cc-tra gene products appear to establish a Cc-tra auto-regulative loop . Presence of M mediates the splicing of male Cc-tra transcripts (traM). E: Sex in D. melanogaster is determined by the dose of X chromosomes , . Double doses of X in females activate the Sxl gene and expression of Sxl proteins. Sxl proteins direct splicing of female traF mRNAs that give rise to functional proteins. Sxl proteins also establish an auto-regulatory feedback loop by directing splicing of productive female SxlF mRNAs, which maintain the female state throughout development. In addition, there is an additional feedback activity in which Tra proteins stimulate Sxl positive auto-regulation . In males, the single dose of X chromosomes does not direct early Sxl protein expression. As a consequence the downstream regulatory decisions do not occur and male dsxM is produced. F: The evolutionary relationship of the species used in the comparison with their approximate time scale of divergence , .

Text mining of the figure suggests these Drosophila melanogaster genes: On, Off, Sxl, md, tra, TRAM, amd, dsx, ago
